A compound

Properties:
- Formula: C20H30O2
- Exact mass: 302.2246
- Mol weight: 302.45

The compound described above: 17beta-Hydroxy-17-methyl-5alpha-androst-9(11)-en-3-one
KEGG compound C15460

Cross-references:
- PubChem: 17396457
- ChEBI: 79957
- J-GLOBAL: J2.794.493K
